This SS encodes the dNTP triphosphohydrolase family, as well as various gene families (labeled AUX) that tend to cluster on the chromosome with members of it's different subgroups

The founding member of this family was originally isolated from E. coli and shown to hydrolyze dGTP to deoxyguanosine and tripolyphosphate (Seto et al., 1998). Homologous triphosphohydrolase in Thermus thermophilus HB8 was determined to hydrolyze all canonical dNTPs through a complex activation mechanism (Kondo et al., 2004). Recently 2 additional members of this family were characterized in Pseudomonas aeruginosa: PA1124 (has a preference for dGTP, similar to the E. coli enzyme,) and PA3043 (displays broad substrate specificity) (Mega et al., 2009)

Given very few experimentally characterized members, it is impossible to predict accurately substrate specificity of all it's members, widely distributed in eubacteria, Archaea and Eukaryotes. An attempt was made in this SS to disambiguate major subgroups of this family. Annotations of the first 3 subfamilies are based on (Mega et al., 2009, PMID: 19438719) and comprise:

>> Deoxyguanosinetriphosphate triphosphohydrolase (EC 3.1.5.1), subgroup 1 -
- represented by E. coli Dgt (b0160) and P. aeruginosa PA1124, preferentially hydrolyze dGTP without an activator; also contains the homologs of Gammaproteobacteria. EC-Dgt (and likely this entire subfamily) has mutator activity with unusual specificity (Gawel et al., 2008). Based on analysis of these effects, authors concluded, that alterations of the dGTP pools and/or levels of some modified dGTP (or dNTP) derivatives could affect the fidelity of DNA replication and, hence, account for the overall mutator effects (Gawel et al., 2008)

>> dNTP triphosphohydrolase, broad substrate specificity, subgroup 2 –
- represented by TTHA0412 from Thermus thermophilus HB8, hydrolyzes multiple kinds of dNTP upon activation by binding of an activator (Kondo et al., 2004), contains the homologs of Alphaproteobacteria, Betaproteobacteria and Deinococci. Function of this subfamily is not clear, but it’s tight clustering on the chromosome with DNA primase might indicate it’s role in maintaining concentrations of canonical or noncanonical dNTP in the cell.

>> dNTP triphosphohydrolase, broad substrate specificity, subgroup 3 –
- represented by P. aeruginosa PA3043, hydrolyze multiple kinds of dNTP without an activator; also contains the homologs of Betaproteobacteria, Gammaproteobacteria, Epsilon-bacteria and Bacteroides. It was noted (Mega et al., 2009) that the observed Km values for PA1124 and PA3043 (and hence, possibly for other members of subgroups #2 and #3) are higher than the estimated intracellular concentrations of dNTPs. Therefore, it is possible that these enzymes hydrolyze different substrates in vivo.

Additional subfamilies encoded in this SS were delineated based on analysis of phylogenetic trees. To our knowledge these groups have no experimentally characterized members currently:

>> Putative dNTP triphosphohydrolase, associated with nucleotidase YfbR
>> Putative dNTP triphosphohydrolase, Firmicutes subgroup
>> Putative dNTP triphosphohydrolase, Archaeal subgroup
>> dNTP triphosphohydrolase, putative


References

Seto D, Bhatnagar SK, Bessman MJ (1988). "The purification and properties of deoxyguanosine triphosphate triphosphohydrolase from Escherichia coli." J Biol Chem 1988;263(3);1494-9. PMID: 2826481

Huber HE, Beauchamp BB & Richardson CC (1988) Escherichia coli dGTP triphosphohydrolase is inhibited by gene 1.2 protein of bacteriophage T7. J Biol Chem 263, 13549–13556

Mega R, Kondo N, Nakagawa N, Kuramitsu S, Masui R. 2009. Two dNTP triphosphohydrolases from Pseudomonas aeruginosa possess diverse substrate specificities. FEBS J., 276(12):3211-21. PMID: 19438719

Gawel D, Hamilton MD & Schaaper RM (2008) A novel mutator of Escherichia coli carrying a defect in the dgt Gene, encoding a dGTP triphosphohydrolase. J Bacteriol 190, 6931–6939.

Kondo N, Kuramitsu S & Masui R (2004) Biochemical characterization of TT1383 from Thermus thermophilus identifies a novel dNTP triphosphohydrolase activity stimulated by dATP and dTTP. J Biochem (Tokyo) 136, 221–231. PMID: 15496593

Kondo N, Nakagawa N, Ebihara A, Chen L, Liu ZJ, Wang BC, Yokoyama S, Kuramitsu S & Masui R (2007) Structure of dNTP-inducible dNTP triphosphohydrolase: insight into broad specificity for dNTPs and triphosphohydrolase-type hydrolysis. Acta Crystallogr D Biol Crystallogr 63, 230–239. PMID: 17242516

These are the curators' notes on the SEED subsystem dNTP triphosphohydrolase protein family.